Equation: L-arogenate + NAD(+) = L-tyrosine + CO2 + NADH
Left side:
- L-arogenate [L-arogenate(1−)]: CHEBI:58180; formula C10H12NO5, charge -1; SMILES [NH3+][C@@H](CC1(C(=O)[O-])C=CC(O)C=C1)C(=O)[O-]
- NAD(+) [NAD(1−)]: CHEBI:57540; formula C21H26N7O14P2, charge -1; SMILES NC(=O)c1ccc[n+]([C@@H]2O[C@H](COP(=O)([O-])OP(=O)([O-])OC[C@H]3O[C@@H](n4cnc5c(N)ncnc54)[C@H](O)[C@@H]3O)[C@@H](O)[C@H]2O)c1
Right side:
- L-tyrosine [L-tyrosine zwitterion]: CHEBI:58315; formula C9H11NO3, charge 0; SMILES [NH3+][C@@H](Cc1ccc(O)cc1)C(=O)[O-]
- CO2 [carbon dioxide]: CHEBI:16526; formula CO2, charge 0; SMILES O=C=O
- NADH [NADH(2−)]: CHEBI:57945; formula C21H27N7O14P2, charge -2; SMILES NC(=O)C1=CN([C@@H]2O[C@H](COP(=O)([O-])OP(=O)([O-])OC[C@H]3O[C@@H](n4cnc5c(N)ncnc54)[C@H](O)[C@@H]3O)[C@@H](O)[C@H]2O)C=CC1
Reaction SMILES (left to right): [NH3+][C@@H](CC1(C(=O)[O-])C=CC(O)C=C1)C(=O)[O-].NC(=O)C1=CC=C[N+]([C@@H]2O[C@H](COP(=O)([O-])OP(=O)([O-])OC[C@H]3O[C@@H](N4C=NC5=C4N=CN=C5N)[C@H](O)[C@@H]3O)[C@@H](O)[C@H]2O)=C1>>[NH3+][C@@H](CC1=CC=C(O)C=C1)C(=O)[O-].O=C=O.NC(=O)C1=CN([C@@H]2O[C@H](COP(=O)([O-])OP(=O)([O-])OC[C@H]3O[C@@H](N4C=NC5=C4N=CN=C5N)[C@H](O)[C@@H]3O)[C@@H](O)[C@H]2O)C=CC1
Status: approved, chemically balanced.

Enzymes curated in Swiss-Prot (1 proteins, 1 organisms):
- Zymomonas mobilis subsp. mobilis (strain ATCC 31821 / ZM4 / CP4): tyrC (Q04983; experimental; PMID:7916685)

Literature: PMID:7419490, PMID:7916685, PMID:11790331

Enzyme classification: EC 1.3.1.43, arogenate dehydrogenase; EC 1.3.1.79, arogenate dehydrogenase [NAD(P)(+)]
Gene Ontology function: GO:0047794 cyclohexadienyl dehydrogenase activity
Cross-references: MetaCyc CYCLOHEXADIENYL-DEHYDROGENASE-RXN; MetaCyc RXN-14476; KEGG R00732
Rhea entry RHEA:12256.
